EC 4.1.2.24: dimethylaniline-N-oxide aldolase

Other names: N,N-dimethylaniline-N-oxide formaldehyde-lyase
Class: Lyases (EC 4.-.-.-) > Carbon-carbon lyases (EC 4.1.-.-) > Aldehyde-lyases (EC 4.1.2.-)
Reaction catalysed:
- N,N-dimethylaniline N-oxide = N-methylaniline + formaldehyde
Rhea reactions: N,N-dimethylaniline N-oxide = N-methylaniline + formaldehyde (RHEA:19321)
Comments:
- Acts on various N,N-dialkylarylamides.
